MNXR119584: reaction in the MetaNetX namespace

Reaction: L-alanine (MNXM1105732) + Fumiquinazoline F-indoline-2',3'-diol (MNXM148241) + ATP (MNXM3) = diphosphate (MNXM11) + H(+) (MNXM1) + fumiquinazoline A (MNXM53991) + AMP (MNXM728294) + H2O (WATER)
Mass and charge balanced.
Compounds:
- L-alanine (MNXM1105732; chebi:57972), C3H7NO2, charge 0, SMILES C[C@H]([NH3+])C(=O)[O-]
- Fumiquinazoline F-indoline-2',3'-diol (MNXM148241; keggC:C22146), C21H20N4O4, charge 0, SMILES C[C@@H]1NC(=O)[C@@H](C[C@]2(O)C3=C(C=CC=C3)NC2O)N2C(=O)C3=CC=CC=C3N=C12
- ATP (MNXM3; chebi:30616), C10H12N5O13P3, charge -4, SMILES NC1=NC=NC2=C1N=CN2[C@@H]1O[C@H](COP(=O)([O-])OP(=O)([O-])OP(=O)([O-])[O-])[C@@H](O)[C@H]1O
- diphosphate (MNXM11; chebi:33019), HO7P2, charge -3, SMILES [H]OP(=O)([O-])OP(=O)([O-])[O-]
- H(+) (MNXM1; mnx:PROTON), H, charge 1, SMILES [H+]
- fumiquinazoline A (MNXM53991; chebi:64546), C24H23N5O4, charge 0, SMILES C[C@@H]1N[C@H]2N(C1=O)C1=C(C=CC=C1)[C@@]2(O)C[C@@H]1C(=O)N[C@@H](C)C2=NC3=CC=CC=C3C(=O)N21
- AMP (MNXM728294; chebi:456215), C10H12N5O7P, charge -2, SMILES NC1=NC=NC2=C1N=CN2[C@@H]1O[C@H](COP(=O)([O-])[O-])[C@@H](O)[C@H]1O
- H2O (WATER; mnx:WATER), H2O, charge 0, SMILES [H]O[H]
EC numbers: 6.3.2; 6.3.2.-

The same reaction in each source database:
- KEGG R12419: Fumiquinazoline F-indoline-2',3'-diol + L-Alanine + ATP <=> Fumiquinazoline A + AMP + Diphosphate + H2O
- MetaCyc RXN-15748: fumiquinazoline F-indoline-2',3'-diol + L-alanine + ATP => fumiquinazoline A + AMP + diphosphate + H2O + H+
- ModelSEED rxn40841: ATP + L-Alanine + FQF-indoline-2',3'-diol = H2O + PPi + AMP + 2 H+ + FQA
